Relations of Homo sapiens FTH1P16 in Comparative Toxicogenomics Database, through Pathway Commons

FTH1P16 is affected by Arsenic [PMID 32525701]; chloropicrin [PMID 26352163]; sodium arsenite [PMID 34032870]; temozolomide [PMID 31758290]; zoledronic acid [PMID 24714768].